UGCG, UDP-glucose ceramide glucosyltransferase (Macaca mulatta)

Lipid-related gene in the LIPID MAPS Proteome Database (LMP014990). Gene ID 707875. UniProt F7FBF7.

Alternate names: ceramide glucosyltransferase;
Map Location: chromosome:15
KEGG pathways: Lactosylceramide biosynthesis; Metabolic pathways; Sphingolipid metabolism
GO function: transferase activity, transferring glycosyl groups (IEA)
Domains: Ceramide glucosyltransferase; Nucleotide-diphospho-sugar transferases